Regulon: ModE regulon
Organism: Burkholderia phymatum STM815
Source: RegPrecise 3
Regulator type: Transcription factor
Regulation mode: repressor (activator)
Size: 3 genes in 1 operons
Method: comparative genomics reconstruction; positions are relative to the first gene's start codon
Biological process: Molybdenum homeostasis
Effector: Molybdate
Regulator family: ModE
Regulator locus tag: Bphy_4402
Regulog: ModE - Burkholderia

Regulated operons:
- modA-modB-modC. Site: CGCTGTAACCAGACATATATTACG at -67 (score 5.3). Genes: modA (Bphy_4405): Molybdate ABC transporter, substrate-binding protein; modB (Bphy_4404): Molybdate ABC transporter, permease protein; modC (Bphy_4403): Molybdate ABC transporter, ATP-binding protein.
